Regulation of the expression and cleavage of sterol regulatory element-binding protein-1c (SREBP-1c) and the transcriptional activation of the acyl-CoA:glycerol-sn-3-phosphate acyltransferase1 (GPAT1) gene
Transcriptional Regulation of Acyl-CoA:Glycerol-sn-3-Phosphate Acyltransferases. Ken Karasawa, et al. Int J Mol Sci. 2019 Feb;20(4):964. PMC6412627, Figure 3

The regulation of the expression and cleavage of sterol regulatory element-binding protein-1c (SREBP-1c) and the transcriptional activation of the acyl-CoA:glycerol-sn-3-phosphate acyltransferase1 (GPAT1) gene. A heterodimer consisting of the liver X receptor (LXR) and retinoid X receptor (RXR) binds to the SREBP-1c precursor gene promotor region at the LXR response element for transcriptional activation. The SREBP-1c precursor resides at the endoplasmic reticulum membrane with the SREBP cleavage-activating protein (SCAP) and insulin-induced gene (INSIG) proteins. The complex, consisting of the SCAP and the SREBP-1c precursor, translocates to the Golgi, where the SREBP-1c precursor undergoes proteolytic cleavage. This translocation is involved in the mechanistic target of rapamycin complex 1 (mTORC1)-mediated indirect activation of protein kinase B (Akt), a downstream kinase of insulin signaling. In addition, Akt decreases INSIG2 mRNA and translocates the SCAP-SREBP-1c precursor complex from the endoplasmic reticulum to the Golgi. The mature SREBP-1c translocates into the nucleus, where this transcriptional factor binds to the sterol regulatory element (SRE) response element to activate the transcription of the lipogenic genes, including GPAT1. The metabolic products in GPAT1-mediated triacylglycerol (TAG) synthesis, including phosphatidic acid (PA) and diacylglycerol (DAG), reduce the insulin pathway, suggesting that GPAT1 is involved in insulin resistance (see below).

Automatic matches of the figure's words to Homo sapiens gene names (unchecked): IRS1, SCAP, INSIG2
